The two main anabolic pathways, PTH and Wnt signaling, on osteoblasts, and indirectly on osteoclasts
Update on Bone Anabolics in Osteoporosis Treatment: Rationale, Current Status, and Perspectives. Roland Baron, et al. J Clin Endocrinol Metab. 2012 Feb;97(2):311-325. PMC3275361, Fig. 2

Effects of the two main anabolic pathways, PTH and Wnt signaling, on osteoblasts, and indirectly on osteoclasts. PTH and Wnt both stimulate the proliferation of mesenchymal stem cells (MSCs) and the commitment of these cells into the osteoblast (OB) lineage, whereas the differentiation into chondrocytes and adipocytes is prevented by canonical Wnt signaling. In the late OB, both pathways increase the mineral apposition and bone formations rate (MAR, BFR). In addition, the Wnt pathway stimulates the production of osteoprotegerin (OPG), a soluble decoy receptor for the RANKL, preventing osteoclast (OC) differentiation and function. In contrast, PTH stimulates the secretion of RANKL, which binds to its receptor RANK on OC precursor cells (OC-pre) and mature OCs, thereby stimulating OC differentiation, function, and ultimately bone resorption. Wnt activity is inhibited by sclerostin and Dkk1, both secreted by late OBs and osteocytes. PTH represses the expression of both sclerostin and Dkk1, whereas Dkk1 expression is increased by Wnt activity, establishing a negative feedback loop. Thus, PTH and Wnt signaling pathways increase bone formation through several mechanisms, but only the Wnt pathway represses bone resorption, whereas PTH stimulates OCs via the induction of RANKL production by OBs.
